Organism: Homo sapiens

Regulation collected from pathway and interaction resources:
1. 5994 acts on [this gene product] [Guide2Pharma; PMID 21412338, 21412339]
2. 5280360 acts on [this gene product] [Guide2Pharma; PMID 21412339]
3. 5280723 acts on [this gene product] [Guide2Pharma; PMID 21412339]
4. 5280939 acts on [this gene product] [Guide2Pharma; PMID 21412339]

Intercellular roles and location: cell surface ligand, ion channel, peripheral, receptor, transmembrane, transporter

Target: CATSPER2
Identifier: Q96P56
Protein name: Cation channel sperm-associated protein 2